MNXR169528: N-terminal methionine N(alpha)-acetyltransferase NatE

Reaction: N-terminal N(alpha)-acetyl-L-methionyl-L-seryl-[protein] (MNXM1090541) + CoA (MNXM727276) = N-terminal L-methionyl-L-seryl-[protein] (MNXM1090542) + acetyl-CoA (MNXM1104266)
Not balanced or not checked.
Compounds:
- N-terminal N(alpha)-acetyl-L-methionyl-L-seryl-[protein] (MNXM1090541; rheaG:12728)
- CoA (MNXM727276; chebi:57287), C21H32N7O16P3S, charge -4, SMILES CC(C)(COP(=O)([O-])OP(=O)([O-])OC[C@H]1O[C@@H](N2C=NC3=C2N=CN=C3N)[C@H](O)[C@@H]1OP(=O)([O-])[O-])[C@@H](O)C(=O)NCCC(=O)NCCS
- N-terminal L-methionyl-L-seryl-[protein] (MNXM1090542; rheaG:12729)
- acetyl-CoA (MNXM1104266; chebi:57288), C23H34N7O17P3S, charge -4, SMILES CC(=O)SCCNC(=O)CCNC(=O)[C@H](O)C(C)(C)COP(=O)([O-])OP(=O)([O-])OC[C@H]1O[C@@H](N2C=NC3=C2N=CN=C3N)[C@H](O)[C@@H]1OP(=O)([O-])[O-]
EC numbers: 2.3.1.258 (N-terminal methionine N(alpha)-acetyltransferase NatE)

The same reaction in each source database:
- Rhea 50568: N-terminal L-methionyl-L-seryl-[protein] + acetyl-CoA = N-terminal N(alpha)-acetyl-L-methionyl-L-seryl-[protein] + CoA + H(+)
